beta-N-methylamino-L-alanine
Drosophila melanogaster, Comparative Toxicogenomics Database, MeSH C001824

Effects on cell and tissue processes:
- beta-N-methylamino-L-alanine affects motor behavior, in Wings, Animal (PMID 22841708)
- beta-N-methylamino-L-alanine affects NMDA glutamate receptor activity, in Muscle Fibers, Skeletal (PMID 22841708)
- beta-N-methylamino-L-alanine results in decreased positive regulation of NMDA glutamate receptor activity, in Muscles (PMID 25193276)
- beta-N-methylamino-L-alanine affects regulation of postsynaptic neurotransmitter receptor activity, in Muscles (PMID 25193276)
